Pathway: pyruvate fermentation to lactate
Organism: Geotalea daltonii (strain DSM 22248 / JCM 15807 / FRC-32) (Geobacter daltonii)

Class: Fermentation

Sub-pathway: (S)-lactate from pyruvate
Step 1 of 1: L-lactate dehydrogenase, gene ldh (Geob_0424), UniProt B9LZ61, EC 1.1.1.27
  (S)-lactate + NAD(+) = pyruvate + NADH + H(+) [RHEA:23444]
  Regulation: Allosterically activated by fructose 1,6-bisphosphate (FBP).
  Location: Cytoplasm
  Evidence for the pathway: by sequence model
